Data on one enzyme class from the literature (BRENDA)
Reaction: ent-copalyl diphosphate = ent-pimara-9(11),15-diene + diphosphate
Substrates and products in Streptomyces sp.: ent-copalyl diphosphate -> pimara-9(11),15-diene + diphosphate [Ikeda 2007]; no substrates: farnesyl diphosphate, geranylgeranyl diphosphate, terpentecin diphosphate [Ikeda 2007]
Metals and ions in Streptomyces sp.: Co2+ (1 mM, 100% of the activity with Mg2+) [Ikeda 2007]; Mg2+ (absolutely required, optimal concentraion 1 mM) [Ikeda 2007]; no or very weak activity in presence of Mn2+, Ca2+, Cu2+ and Fe2+ [Ikeda 2007]; Ni2+ (1 mM, 57% of the activity with Mg2+) [Ikeda 2007]; Zn2+ (1 mM, 59% of the activity with Mg2+) [Ikeda 2007]
Activators (+) in Streptomyces sp.: 2-mercaptoethanol (5 mM, required for full activity) [Ikeda 2007]; Tween-80 (0.1%, required for full activity) [Ikeda 2007]
KM in Streptomyces sp.: 0.00026 mM for ent-copalyl diphosphate (30°C, pH 7.0) [Ikeda 2007]
kcat in Streptomyces sp.: 0.0014 s-1 for ent-copalyl diphosphate (30°C, pH 7.0) [Ikeda 2007]
Subunits in Streptomyces sp.: monomer (x * 35000, SDS-PAGE) [Ikeda 2007]
Molecular weight in Streptomyces sp.: 35000 Da (gel filtration) [Ikeda 2007]
pH optimum in Streptomyces sp.: 7 [Ikeda 2007]
pH range in Streptomyces sp.: 6-8 [Ikeda 2007]
Temperature optimum in Streptomyces sp.: 30 °C (0.05 M Tris, pH 7.0) [Ikeda 2007]
Thermal stability in Streptomyces sp.: 35 °C (pH 5.5, stable for at least 1 h) [Ikeda 2007]
Substrates and products in Streptomyces sp. KO-3988: ent-copalyl diphosphate -> pimara-9(11),15-diene + diphosphate [Ikeda 2007]; no substrates: farnesyl diphosphate, geranylgeranyl diphosphate, terpentecin diphosphate [Ikeda 2007]

Enzyme: EC 4.2.3.31: ent-pimara-9(11),15-diene synthase.
Class: Lyases > Carbon-oxygen lyases > Acting on phosphates
Protein in Streptomyces sp.: studied in [Ikeda 2007]
Protein in Streptomyces sp. KO-3988: studied in [Ikeda 2007]

References:
[Ikeda 2007] Ikeda, C.; Hayashi, Y.; Itoh, N.; Seto, H.; Dairi, T. Functional analysis of eubacterial ent-copalyl diphosphate synthase and pimara-9(11),15-diene synthase with unique primary sequences (2007), J. Biochem., 141, 37-45.